Reaction: Phosphatidylglycerol (1-(9Z)-octadecenoyl,2-hexadecanoyl, 18:1(9Z)/16:0) + phosphate = Phosphatidylglycerophosphate (1-(9Z)-octadecenoyl,2-hexadecanoyl, 18:1(9Z)/16:0) + H2O
Not balanced or not checked.
Compounds:
- Phosphatidylglycerol (1-(9Z)-octadecenoyl,2-hexadecanoyl, 18:1(9Z)/16:0) (MNXM146218; biggM:pg1819Z160)
- phosphate (MNXM9; chebi:43474), HO4P, charge -2, SMILES [H]OP(=O)([O-])[O-]
- Phosphatidylglycerophosphate (1-(9Z)-octadecenoyl,2-hexadecanoyl, 18:1(9Z)/16:0) (MNXM146611; biggM:pgp1819Z160)
- H2O (WATER; mnx:WATER), H2O, charge 0, SMILES [H]O[H]

The same reaction in each source database:
- BiGG: 2 H+ + Phosphate + Phosphatidylglycerol (1-(9Z)-octadecenoyl,2-hexadecanoyl, 18:1(9Z)/16:0) = H2O H2O + Phosphatidylglycerophosphate (1-(9Z)-octadecenoyl,2-hexadecanoyl, 18:1(9Z)/16:0)
- BiGG: 2 H+ + Phosphatidylglycerol (1-(9Z)-octadecenoyl,2-hexadecanoyl, 18:1(9Z)/16:0) + Phosphate = H2O H2O + Phosphatidylglycerophosphate (1-(9Z)-octadecenoyl,2-hexadecanoyl, 18:1(9Z)/16:0)
- BiGG: Phosphate + Phosphatidylglycerol (1-(9Z)-octadecenoyl,2-hexadecanoyl, 18:1(9Z)/16:0) = H2O H2O + Phosphatidylglycerophosphate (1-(9Z)-octadecenoyl,2-hexadecanoyl, 18:1(9Z)/16:0)
- BiGG: Phosphatidylglycerol (1-(9Z)-octadecenoyl,2-hexadecanoyl, 18:1(9Z)/16:0) + Phosphate = H2O H2O + Phosphatidylglycerophosphate (1-(9Z)-octadecenoyl,2-hexadecanoyl, 18:1(9Z)/16:0)
- ModelSEED: H2O + Phosphatidylglycerophosphate (1-(9Z)-octadecenoyl,2-hexadecanoyl, 18:1(9Z)/16:0) = Phosphate + 2 H+ + Phosphatidylglycerol (1-(9Z)-octadecenoyl,2-hexadecanoyl, 18:1(9Z)/16:0)

Names: Phosphatidylglycerol phosphate phosphatase (18:1(9Z)/16:0); Phosphatidylglycerol phosphate phosphatase (18:1(9Z)/16:0), chloroplast; Phosphatidylglycerol phosphate phosphatase (18:1(9Z)/16:0) chloroplast; phosphatidylglycerol phosphate phosphatase (18:1(9Z)/16:0); R_PGPP1819Z160; phosphatidylglycerol phosphate phosphatase (18:1(9Z)/16:0), chloroplast; R_PGPP1819Z160h

Source identifiers: BiGG PGPP1819Z160, BiGG PGPP1819Z160h, BiGG PGPP_OLE_PALM, BiGG PGPP_OLE_PALM_h, ModelSEED rxn35175, ModelSEED rxn35176
MetaNetX MNXR102569
